MNXR102910: Phospholipid: diacylglycerol acyltransferase (16:0)

Reaction: 1,3-dihexadecanoyl-2-(9Z-octadecenoyl)glycerol (MNXM133744) + 1-(11E-octadecenoyl)-sn-glycero-3-phosphate (MNXM732145) = 1,2-Diacyl-sn-glycerol (1-hexadecanoyl,2-(9Z)-octadecenoyl, 16:0/18:1(9Z)) (MNXM145574) + 1-(11Z)-octadecenoyl,2-hexadecanoyl-sn-glycerol 3-phosphate (MNXM145696)
Not balanced or not checked.
Compounds:
- 1,3-dihexadecanoyl-2-(9Z-octadecenoyl)glycerol (MNXM133744; chebi:75688), C53H100O6, charge 0, SMILES CCCCCCCC/C=C\CCCCCCCC(=O)OC(COC(=O)CCCCCCCCCCCCCCC)COC(=O)CCCCCCCCCCCCCCC
- 1-(11E-octadecenoyl)-sn-glycero-3-phosphate (MNXM732145; slm:000020617), C21H39O7P, charge -2, SMILES CCCCCC/C=C/CCCCCCCCCC(=O)OC[C@@H](O)COP(=O)([O-])[O-]
- 1,2-Diacyl-sn-glycerol (1-hexadecanoyl,2-(9Z)-octadecenoyl, 16:0/18:1(9Z)) (MNXM145574; biggM:12dgr1601819Z)
- 1-(11Z)-octadecenoyl,2-hexadecanoyl-sn-glycerol 3-phosphate (MNXM145696; biggM:pa18111Z160)

The same reaction in each source database:
- BiGG PLDAGAT1601819Z1601 (Phospholipid: diacylglycerol acyltransferase (16:0)): 1-octadec-11-enoyl-sn-glycerol 3-phosphate + Triacylglycerol (16:0/18:1(9Z)/16:0) = 1,2-Diacyl-sn-glycerol (1-hexadecanoyl,2-(9Z)-octadecenoyl, 16:0/18:1(9Z)) + 1-(11Z)-octadecenoyl,2-hexadecanoyl-sn-glycerol 3-phosphate
